Organism: Homo sapiens

Ligands in cell-cell communication lists:
- CD82 (CD82 antigen): listed by Cellinker (via LIANA), NicheNet v2
- HLA-DRA (HLA class II histocompatibility antigen, DR alpha chain): listed by Cellinker (via LIANA), NicheNet v2
- HLA-DRB1 (HLA class II histocompatibility antigen, DRB1 beta chain): listed by Cellinker (via LIANA), NicheNet v2
- CD53 (Leukocyte surface antigen CD53): listed by Cellinker (via LIANA)
- CD81 (CD81 antigen): listed by Cellinker (via LIANA)

Receptor: CD37
Protein name: Leukocyte antigen CD37